DUMP biosynthesis in Wolbachia pipientis subsp. Culex pipiens (strain wPip)

Class: Pyrimidine metabolism

Sub-pathway: dUMP from dCTP (dUTP route)
Step 1 of 2: dCTP deaminase, gene dcd (WP1251), UniProt B3CNH7, EC 3.5.4.13
  dCTP + H2O + H(+) = dUTP + NH4(+) [RHEA:22680]
  Function: Catalyzes the deamination of dCTP to dUTP.
  Evidence for the pathway: by sequence model
Step 2 of 2: Deoxyuridine 5'-triphosphate nucleotidohydrolase, gene dut (WP0008), UniProt B3CL69, EC 3.6.1.23
  dUTP + H2O = dUMP + diphosphate + H(+) [RHEA:10248]
  Cofactors: Mg(2+)
  Function: This enzyme is involved in nucleotide metabolism: it produces dUMP, the immediate precursor of thymidine nucleotides and it decreases the intracellular concentration of dUTP so that uracil cannot be incorporated into DNA.
  Evidence for the pathway: by sequence model
